MNXR122980: reaction in the MetaNetX namespace

Reaction: a proteinogenic amino acid + CO2 + 3-dimethylsulfoniopropionaldehyde = S-methyl-L-methionine + a 2-oxo acid
Not balanced or not checked.
Compounds:
- a proteinogenic amino acid (MNXM1075; metacycM:Amino-Acids-20), C2H4NO2*, charge 0, SMILES [*][C@H]([NH3+])C(=O)[O-]
- CO2 (MNXM13; chebi:16526), CO2, charge 0, SMILES O=C=O
- 3-dimethylsulfoniopropionaldehyde (MNXM8110; chebi:74027), C5H11OS, charge 1, SMILES C[S+](C)CCC=O
- S-methyl-L-methionine (MNXM681265; chebi:58252), C6H14NO2S, charge 1, SMILES C[S+](C)CC[C@H]([NH3+])C(=O)[O-]
- a 2-oxo acid (named as in the source reaction)

The same reaction in each source database:
- MetaCyc RXN-9759: S-methyl-L-methionine + a 2-oxo carboxylate + H+ => dimethyl(3-oxopropyl)sulfanium + CO2 + a proteinogenic amino acid
